RHEA:67272: 1'-[1-acyl-2-(9-hydroxy-(10E,12Z)-octadecadienoyl)-sn-glycero-3-phospho]-3'-[1,2-diacyl-sn-glycero-3-phospho]-glycerol + H2O = 9-hydroxy-(10E,12Z)-octadecadienoate + 1'-[1,2-diacyl-sn-glycero-3-phospho],3'-[1-acyl-sn-glycero-3-phospho]-glycerol + H(+)

Left side:
- 1'-[1-acyl-2-(9-hydroxy-(10E,12Z)-octadecadienoyl)-sn-glycero-3-phospho]-3'-[1,2-diacyl-sn-glycero-3-phospho]-glycerol [1'-[1-acyl-2-(9-hydroxy-(10E,12Z)-octadecadienoyl)-sn-glycero-3-phospho]-3'-[1,2-diacyl-sn-glycero-3-phospho]-glycerol(2−)]: CHEBI:167908; formula C30H47O18P2R3, charge -2; SMILES [1*]C(=O)OC[C@H](COP(=O)([O-])OCC(O)COP(=O)([O-])OC[C@@H](COC([3*])=O)OC([2*])=O)OC(=O)CCCCCCCC(O)/C=C/C=C\CCCCC
- H2O [water]: CHEBI:15377; formula H2O, charge 0; SMILES O
Right side:
- 9-hydroxy-(10E,12Z)-octadecadienoate [9-HODE(1−)]: CHEBI:133820; formula C18H31O3, charge -1; SMILES CCCCC/C=C\C=C\C(O)CCCCCCCC(=O)[O-]
- 1'-[1,2-diacyl-sn-glycero-3-phospho],3'-[1-acyl-sn-glycero-3-phospho]-glycerol [2-monolysocardiolipin(2−)]: CHEBI:64743; formula C12H17O16P2R3, charge -2; SMILES [1*]C(=O)OC[C@H](COP(=O)([O-])OCC(O)COP(=O)([O-])OC[C@H](O)COC([3*])=O)OC([2*])=O
- H(+) [hydron]: CHEBI:15378; formula H, charge 1; SMILES [H+]
Reaction SMILES (left to right): [1*]C(=O)OC[C@H](COP(=O)([O-])OCC(O)COP(=O)([O-])OC[C@@H](COC([3*])=O)OC([2*])=O)OC(=O)CCCCCCCC(O)/C=C/C=C\CCCCC.[H]O[H]>>CCCCC/C=C\C=C\C(O)CCCCCCCC(=O)[O-].[1*]C(=O)OC[C@H](COP(=O)([O-])OCC(O)COP(=O)([O-])OC[C@H](O)COC([3*])=O)OC([2*])=O.[H+]
Status: approved, chemically balanced.
Specific form of: a cardiolipin + H2O = 1'-[1,2-diacyl-sn-glycero-3-phospho],3'-[1-acyl-sn-glycero-3-phospho]-glycerol + a fatty acid + H(+) (RHEA:32935)

Enzymes curated in Swiss-Prot (4 proteins, 4 organisms):
- Homo sapiens (Human): PNPLA8, Calcium-independent phospholipase A2-gamma (Q9NP80; physiological direction left-to-right; experimental; PMID:28442572)
- Mus musculus (Mouse): Pnpla8, Calcium-independent phospholipase A2-gamma (Q8K1N1; physiological direction left-to-right; experimental; PMID:28442572)
- Oryctolagus cuniculus (Rabbit): PNPLA8, Calcium-independent phospholipase A2-gamma (Q5XTS1; physiological direction left-to-right; by similarity)
- Rattus norvegicus (Rat): Pnpla8, Calcium-independent phospholipase A2-gamma (D3ZRC4; physiological direction left-to-right; by similarity)

Literature: PMID:28442572
